KEGG enrichment analysis of the quercetin target genes
Network Pharmacology-Based and Experimental Identification of the Effects of Quercetin on Alzheimer’s Disease. Pingfang Qi, et al. Front Aging Neurosci. 2020;12:589588. PMC7645061, FIGURE 6

KEGG enrichment analysis of the quercetin target genes. (A) KEGG annotation of target genes. The number of genes enriched in each KEGG term is shown as the circle size, the p-value shown as different colors. (B) The important genes were mainly distributed in the PI3K–AKT signaling pathway. Arrows represent activation effect, T-arrows represent inhibition effect and segments show activation effect or inhibition effect. The red nodes are the intersection genes.
